EC 1.1.1.159: 7alpha-hydroxysteroid dehydrogenase (BRENDA) (part 1 of 2)
Reaction: cholate + NAD+ = 3alpha,12alpha-dihydroxy-7-oxo-5beta-cholan-24-oate + NADH + H+
Class: Oxidoreductases > Acting on the CH-OH group of donors > With NAD+ or NADP+ as acceptor
Synonyms: 7-alpha-HSDH, 7-HSDH, 7alpha-HSD, 7alpha-HSDH, 7alpha-hydroxy steroid dehydrogenase, 7alpha-hydroxysteroid dehydrogenase, Bile acid-inducible protein, CA 7alpha-HSDH, Ca7alpha-HSDH, dehydrogenase, 7alpha-hydroxy steroid, J-1-1, NADP(H)-dependent 7alpha-HSDH, NADP(H)-dependent 7alpha-hydroxysteroid dehydrogenase, NADP+-dependent 7alpha-HSDH, nicotinamide adenine dinucleotide phosphate-dependent 7alpha-hydroxysteroid dehydrogenase
MetaCyc pathways: bile acids 7-O epimerization; ursodeoxycholate biosynthesis (bacteria)

Protein:
- Escherichia coli, Brevibacterium fuscum, Clostridium sardiniense, Bacteroides fragilis, Eubacterium sp., Eubacterium sp. VPI 12708, Paeniclostridium sordellii, Pseudomonas sp., Stenotrophomonas maltophilia, Stenotrophomonas maltophilia CBS 897.97, Escherichia coli HB101, Acinetobacter lwoffii, Acinetobacter calcoaceticus, unidentified microorganism [Prabha 1990, Prabha 1989, Ottolina 1989, Kinoshita 1988, MacDonald 1981, Haslewood 1976, Hylemon 1975, MacDonald 1975, MacDonald 1973, Baron 1991, Tanabe 1998, Coleman 1994, Yoshimoto 1991, Bennett 2003, Ueda 2004, Pedrini 2006, Fukiya 2009, Giovannini 2008, Eggert 2014, Ji 2021]
- AM-1; Bacteroides intestinalis, Bacteroides intestinalis am-1 [Fukiya 2009]
- ATCC25285; Bacteroides fragilis, Bacteroides fragilis NCTC 9343 [Fukiya 2009]
- formerly Eubacterium sp. strain VP1; [Clostridium] scindens [Bennett 2003]
- strain ATCC 25285; Bacteroides fragilis [Zhu 2006]
- strain ATCC 9714; Paeniclostridium sordellii [Bennett 2003]
- hdha (G9FRD7); Clostridium sardiniense, Clostridium sardiniense DSM 599 [Eggert 2014, Lou 2014, Yang 2020, Zhang 2019, Lou 2017]
- hdha (G9FRD7) (formerly known as Clostridium sardiniense strain DSM599); Clostridium sardiniense, Clostridium sardiniense DSM 1599 [Huang 2019]
- hdhA (P0AET8); Escherichia coli [Tanaka 1996]
- hdhA_1 (S5U393) (i.e. Pseudomonas testosteroni); Comamonas testosteroni, Comamonas testosteroni ATCC 11996 [Ji 2014]
- Q9S3U5 (strain ATCC 25285); Bacteroides fragilis [Bennett 2003]

Reaction and mechanism:
- cholate + NAD+ = 3alpha,12alpha-dihydroxy-7-oxo-5beta-cholan-24-oate + NADH + H+ (Tyr159 acts as basic catalyst, Lys163 binds to NAD(H) and lowers the pKa value of Tyr159, Ser146 stabilizes the substrate, reaction intermediate and product in catalysis); Escherichia coli [Tanabe 1998]
- cholate + NAD+ = 3alpha,12alpha-dihydroxy-7-oxo-5beta-cholan-24-oate + NADH + H+ (belongs to the short-chain dehydrogenase/reductase 1 familiy (SDR), mechanism); Escherichia coli [Tanaka 1996]
- cholate + NAD+ = 3alpha,12alpha-dihydroxy-7-oxo-5beta-cholan-24-oate + NADH + H+ (short-chain dehydrogenase group); Paeniclostridium sordellii [Coleman 1994]

Natural substrates and products:
- bile acid-inducible to 10fold higher activity on substrate compared to uninduced cells; Paeniclostridium sordellii [Coleman 1994]
- bile acid-induction, e.g. deoxycholate and chenodeoxycholate, is necessary for measurable activity, induction is inhibited by ursodeoxycholate; Clostridium sardiniense [MacDonald 1981]
- cholic acid inducible; Eubacterium sp., Eubacterium sp. VPI 12708 [Baron 1991]
- substrate specificity and cycles in bile acid pathways, overview; Stenotrophomonas maltophilia [Pedrini 2006]
- 7-keto-lithocholic acid + NADH -> cheno-deoxycholic acid + NAD+ (in the gastrointestinal tract of host organisms); Bacteroides fragilis [Zhu 2006]
- bile acids + NAD(P)+ -> ?; Escherichia coli [MacDonald 1973]
- bile acids + NAD(P)+ -> ? (dehydrogenation of hydroxyl group at position 7, wide variety of substrate binding specificities in short-chain dehydrogenase enzyme family); Escherichia coli [Tanaka 1996]
- bile acids + NAD(P)+ -> ? (serve as energy sources in absence of glucose); Bacteroides fragilis [Hylemon 1975]
- bile acids + NAD(P)+ <=> ?; Eubacterium sp., Eubacterium sp. VPI 12708 [Baron 1991]
- cholate + NAD+ <=> 3alpha,12alpha-dihydroxy-7-oxo-5beta-cholanate + NADH + H+; Escherichia coli, Pseudomonas sp., Acinetobacter calcoaceticus, Bacteroides fragilis, Stenotrophomonas maltophilia, Comamonas testosteroni, Comamonas testosteroni ATCC 11996, Clostridium sardiniense [Eggert 2014, Ji 2014, Lou 2014]
- taurochenodeoxycholic acid + NADP+ -> tauro-7-ketolithocholic acid + NADPH + H+; Clostridium sardiniense [Yang 2020]

Substrates and products:
- catalyzes the oxido-reduction of 7alpha-hydroxy bile acids including glycine and taurine conjugates; Pseudomonas sp. [Ueda 2004]
- no activity with deoxycholic acid and taurodeoxycholic acid; Escherichia coli [Yoshimoto 1991]
- substrate specificity and stereoselectivity towards various ketones, product determination, overview; Bacteroides fragilis [Zhu 2006]
- wide variety of 5alpha- or 5beta-cholanoic acids, overview; Escherichia coli [Haslewood 1976]
- (3alpha,5beta)-3-hydroxy-7,12-dioxocholan-24-oic acid + NADH <=> (3alpha,5beta,7alpha)-3,7-dihydroxy-12-oxocholan-24-oic acid + NAD+; Stenotrophomonas maltophilia [Pedrini 2006]
- 12-ketochenodeoxycholic acid + NAD+ -> 7,12-diketochenodeoxycholic acid + NADH; Escherichia coli [Haslewood 1976]
- 12-ketochenodeoxycholic acid + NAD+ <=> 7,12-diketochenodeoxycholic acid + NADH; Brevibacterium fuscum [Kinoshita 1988]
- 12-oxolithocholic acid + NAD+ <=> ?; Brevibacterium fuscum [Kinoshita 1988]
- 3,7-diketocholic acid + NADH <=> 3-ketocholic acid + NAD+ (high activity); Stenotrophomonas maltophilia [Pedrini 2006]
- 3alpha,7alpha,12alpha-trihydroxycholanoyl taurine + NAD+ <=> 3alpha,12alpha-dihydroxy-7-oxo-5beta-cholanoyl taurine NADH + H+ +; Bacteroides fragilis [MacDonald 1975]
- 3alpha,7alpha-dihydroxy-5beta-cholanoyl taurine + NAD+ <=> 3alpha-hydroxy-7-oxo-5beta-cholanoyl taurine + NADH + H+ (i.e. chenodeoxycholic acid); Bacteroides fragilis [MacDonald 1975]
- 6-fluoro-7-ketohyocholic acid + NADH <=> 6-fluoro-3alpha,6alpha,7alpha-trihydroxy-5beta-cholan-24-oic acid + NAD+ + NAD+; Stenotrophomonas maltophilia [Pedrini 2006]
- 7,12-diketolithocholic acid + NADH <=> 12-ketochenodeoxycholic acid + NAD+; Brevibacterium fuscum [Kinoshita 1988]
- 7-keto-lithocholic acid + NADH -> cheno-deoxycholic acid + NAD+; Bacteroides fragilis [Zhu 2006]
- 7-ketochenodeoxycholic acid + NADH <=> 3alpha,7alpha-dihydroxy-5beta-cholanoic acid + NAD+; Stenotrophomonas maltophilia [Pedrini 2006]
- 7-ketohyocholic acid + NADH <=> 3alpha,6alpha,7alpha-trihydroxy-5beta-cholan-24-oic acid + NAD+ (low activity); Stenotrophomonas maltophilia [Pedrini 2006]
- chenodeoxycholic acid + NAD(P)+ -> 3alpha-hydroxy-7-oxo-5beta-cholan-24-oic acid + NAD(P)H; Escherichia coli [Yoshimoto 1991]
- chenodeoxycholic acid + NAD(P)+ -> 3alpha-hydroxy-7-oxo-5beta-cholan-24-oic acid + NAD(P)H (i.e. 3alpha,7alpha-dihydroxy-5beta-cholan-24-oic acid); Escherichia coli, Brevibacterium fuscum, Bacteroides fragilis [Prabha 1989, Kinoshita 1988, Haslewood 1976, Hylemon 1975, MacDonald 1975, MacDonald 1973]
- chenodeoxycholic acid + NAD(P)+ -> 3alpha-hydroxy-7-oxo-5beta-cholan-24-oic acid + NAD(P)H (inducible by growth on bile acids, 10fold higher enzyme activity on substrate than without induction); Paeniclostridium sordellii [Coleman 1994]
- chenodeoxycholic acid + NAD(P)+ -> 3alpha-hydroxy-7-oxo-5beta-cholan-24-oic acid + NAD(P)H (preferred substrate with NAD+ as coenzyme); Bacteroides fragilis [Hylemon 1975]
- chenodeoxycholic acid + NAD+ -> 3alpha-hydroxy-7-oxo-5beta-cholan-24-oic acid + NADH; Pseudomonas sp., Bacteroides fragilis, Bacteroides intestinalis, Escherichia coli HB101, Bacteroides fragilis NCTC 9343, Bacteroides intestinalis am-1, Acinetobacter lwoffii [Ueda 2004, Fukiya 2009, Giovannini 2008]
- chenodeoxycholic acid + NAD+ -> 7-oxolithocholic acid + NADH + H+; Stenotrophomonas maltophilia [Eggert 2014]
- chenodeoxycholic acid + NAD+ <=> 3alpha-hydroxy-7-oxo-5beta-cholan-24-oic acid + NADH; Escherichia coli, Paeniclostridium sordellii, [Clostridium] scindens, Bacteroides fragilis [Bennett 2003]
- chenodeoxycholic acid + NAD+ <=> 3alpha-hydroxy-7-oxo-5beta-cholanoic acid + NADH + H+; Clostridium sardiniense [MacDonald 1981]
- chenodeoxycholic acid + NADP+ <=> 7-ketolithocholic acid + NADPH + H+; Clostridium sardiniense, Clostridium sardiniense DSM 1599 [Huang 2019]
- chenodeoxycholic acid + NADP+ <=> 7-oxo-lithocholic acid + NADPH + H+ (in combination with a second reaction step with EC 1.1.1.201, 7beta-hydroxysteroid dehydrogenase, to ursodeoxycholic acid); Clostridium sardiniense, Clostridium sardiniense DSM 599 [Zhang 2019]
- cholic acid + NAD(P)+ -> 3alpha,12alpha-dihydroxy-7-oxo-5beta-cholan-24-oic acid + NADH; Escherichia coli [Prabha 1989, Haslewood 1976, MacDonald 1973, Yoshimoto 1991]
- cholic acid + NAD(P)+ -> 3alpha,12alpha-dihydroxy-7-oxo-5beta-cholan-24-oic acid + NADH (i.e. 3alpha,7alpha,12alpha-trihydroxy-5beta-cholanate); Bacteroides fragilis [Hylemon 1975]
- cholic acid + NAD(P)+ -> 3alpha,12alpha-dihydroxy-7-oxo-5beta-cholan-24-oic acid + NADH (preferred substrate with NADP+ as coenzyme); Bacteroides fragilis [Hylemon 1975]
- cholic acid + NAD(P)+ <=> 3alpha,12alpha-dihydroxy-7-oxo-5beta-cholan-24-oic acid + NADH (i.e. 3alpha,7alpha,12alpha-trihydroxy-5beta-cholanate); Brevibacterium fuscum [Kinoshita 1988]
- cholic acid + NAD(P)+ <=> 3alpha,12alpha-dihydroxy-7-oxo-5beta-cholan-24-oic acid + NADH (inducible by cholic acid); Eubacterium sp., Eubacterium sp. VPI 12708 [Baron 1991]
- cholic acid + NAD+ -> 3alpha,12alpha-dihydroxy-7-oxo-5beta-cholan-24-oic acid + NADH; Pseudomonas sp. [Ueda 2004]
- cholic acid + NAD+ -> 3alpha,12alpha-dihydroxy-7-oxo-5beta-cholan-24-oic acid + NADH (in liquid culture, Bacteroides intestinalis AM-1 shows a relatively higher productivity than Escherichia coli HB101 and Bacteroides fragilis JCM11019T. Level of 7alpha-HSDH activity is higher in Bacteroides intestinalis AM-1 than in the other two strains); Bacteroides fragilis, Bacteroides intestinalis, Escherichia coli HB101, Bacteroides fragilis NCTC 9343, Bacteroides intestinalis am-1 [Fukiya 2009]
- cholic acid + NAD+ <=> 3alpha,12alpha-dihydroxy-7-oxo-5beta-cholan-24-oate + NADH + H+; Clostridium sardiniense [MacDonald 1981]
- cholic acid + NAD+ <=> 3alpha,12alpha-dihydroxy-7-oxo-5beta-cholan-24-oic acid + NADH; Escherichia coli, Paeniclostridium sordellii, [Clostridium] scindens, Bacteroides fragilis [Bennett 2003]
- cholic acid + NADH <=> 7-ketocholic acid + NAD+ (low activity in the reverse reaction); Stenotrophomonas maltophilia [Pedrini 2006]
- cholic acid + NADP+ <=> 3alpha,12alpha-dihydroxy-7-oxo-5beta-cholan-24-oate + NADPH + H+; Clostridium sardiniense [MacDonald 1981]
- dehydrocholic acid + NADH <=> 3,12-diketolithocholic acid + NAD+; Brevibacterium fuscum [Kinoshita 1988]
- ethyl (R)-2-hydroxy-2-(3,5-difluorophenyl)acetate + NAD+ -> ethyl 2-oxo-2-(3,5-difluorophenyl)acetate + NADH; Bacteroides fragilis [Zhu 2006]
- ethyl (R)-2-hydroxy-3,3-dimethylbutyrate + NAD+ -> ethyl 2-oxo-3,3-dimethylbutyrate + NADH; Bacteroides fragilis [Zhu 2006]
- ethyl (R)-2-hydroxy-3-methylbutyrate + NAD+ -> ethyl 2-oxo-3-methylbutyrate + NADH; Bacteroides fragilis [Zhu 2006]
- ethyl 2-hydroxy-2-(3,4-dichlorophenyl)acetate + NAD+ -> ethyl 2-oxo-2-(3,4-dichlorophenyl)acetate + NADH; Bacteroides fragilis [Zhu 2006]
- ethyl 2-hydroxy-2-(4-bromophenyl)acetate + NAD+ -> ethyl 2-oxo-2-(4-bromophenyl)acetate + NADH; Bacteroides fragilis [Zhu 2006]
- ethyl 2-hydroxy-2-(4-chlorophenyl)acetate + NAD+ -> ethyl 2-oxo-2-(4-chlorophenyl)acetate + NADH; Bacteroides fragilis [Zhu 2006]
- ethyl 2-hydroxy-2-(4-cyanophenyl)acetate + NAD+ -> ethyl 2-oxo-2-(4-cyanophenyl)acetate + NADH (high activity); Bacteroides fragilis [Zhu 2006]
- ethyl 2-hydroxy-2-(4-fluorophenyl)acetate + NAD+ -> ethyl 2-oxo-2-(4-fluorophenyl)acetate + NADH; Bacteroides fragilis [Zhu 2006]
- ethyl 2-hydroxy-2-(4-methylphenyl)acetate + NAD+ -> ethyl 2-oxo-2-(4-methylphenyl)acetate + NADH; Bacteroides fragilis [Zhu 2006]
- ethyl 2-hydroxy-2-cyclohexylacetate + NAD+ -> ethyl 2-oxo-2-cyclohexylacetate + NADH (best substrate); Bacteroides fragilis [Zhu 2006]
- ethyl 2-hydroxy-2-phenylacetate + NAD+ -> ethyl 2-oxo-2-phenylacetate + NADH; Bacteroides fragilis [Zhu 2006]
- ethyl benzoylacetate + NAD(P)+ -> ?; unidentified microorganism [Ji 2021]
- glycochenodeoxycholic acid + NAD(P)+ -> ?; unidentified microorganism [Ji 2021]
- glycochenodeoxycholic acid + NAD(P)+ -> N-[3alpha-hydroxy-7,24-dioxocholan-24-yl]glycine + NAD(P)H; Escherichia coli, Brevibacterium fuscum, Bacteroides fragilis [Prabha 1989, Kinoshita 1988, Hylemon 1975, MacDonald 1975, MacDonald 1973]
- glycochenodeoxycholic acid + NAD(P)+ -> N-[3alpha-hydroxy-7,24-dioxocholan-24-yl]glycine + NAD(P)H (i.e. N-[3alpha,7alpha-dihydroxy-24-oxocholan-24-yl]glycine, no reaction); Escherichia coli [Haslewood 1976]
- glycochenodeoxycholic acid + NAD(P)+ <=> N-[3alpha-hydroxy-7,24-dioxocholan-24-yl]glycine + NAD(P)H; Eubacterium sp., Eubacterium sp. VPI 12708 [Baron 1991]
- glycocholic acid + NAD+ -> N-[3alpha,12alpha-dihydroxy-7,24-dioxo-5beta-cholan-24-yl]glycine + NADH; Bacteroides fragilis, Escherichia coli [MacDonald 1975, Yoshimoto 1991]
- glycocholic acid + NAD+ -> N-[3alpha,12alpha-dihydroxy-7,24-dioxo-5beta-cholan-24-yl]glycine + NADH (i.e. N-[3alpha,7alpha,12alpha-trihydroxy-24-oxocholan-24-yl]glycine); Escherichia coli, Brevibacterium fuscum, Bacteroides fragilis [Prabha 1989, Kinoshita 1988, Haslewood 1976, Hylemon 1975, MacDonald 1973]
- lithocholic acid + NADPH + H+ -> ursodeoxycholic acid + NADP+ (presence of both 7alpha-HSDH and 7beta-HSDH (EC 1.1.1.201) in one organism allows epimerization by a single bacterium); Escherichia coli, Pseudomonas sp., Bacteroides fragilis, Stenotrophomonas maltophilia [Eggert 2014]
- methyl 2-hydroxy-2-phenylacetate + NAD+ -> methyl 2-oxo-2-phenylacetate + NADH; Bacteroides fragilis [Zhu 2006]
- methyl benzoylformate + NADH -> ?; Bacteroides fragilis [Zhu 2006]
- taurochenodeoxycholic + NADP+ -> ? + NADPH + H+; Clostridium sardiniense [Lou 2017]
- taurochenodeoxycholic acid + NAD(P)+ -> tauroursodeoxycholic acid + NAD(P)H + H+; unidentified microorganism [Ji 2021]
- taurochenodeoxycholic acid + NAD+ -> 2[[3alpha-hydroxy-7,24-dioxo-5beta-cholan-24-yl]amino]ethane sulfonic acid + NADH; Escherichia coli, Bacteroides fragilis [Prabha 1989, MacDonald 1975, MacDonald 1973, Yoshimoto 1991]
- taurochenodeoxycholic acid + NADP+ <=> ? + NADPH + H+; Clostridium sardiniense [Eggert 2014]
- taurocholic acid + NAD+ -> 2[[3alpha,12alpha-dihydroxy-7,24-dioxo-5beta-cholan-24-yl]amino]ethane sulfonic acid + NADH; Escherichia coli [Yoshimoto 1991]
- taurocholic acid + NAD+ -> 2[[3alpha,12alpha-dihydroxy-7,24-dioxo-5beta-cholan-24-yl]amino]ethane sulfonic acid + NADH (i.e. 2[[3alpha,7alpha,12alpha-trihydroxy-24-oxo-5beta-cholan-24-yl]amino]ethane sulfonic acid); Escherichia coli, Brevibacterium fuscum, Bacteroides fragilis [Prabha 1989, Kinoshita 1988, Haslewood 1976, MacDonald 1975, MacDonald 1973]
- ursodeoxycholic acid + NAD+ -> 7-oxolithocholic acid + NADH + H+; Stenotrophomonas maltophilia [Eggert 2014]

Cofactors:
- NAD+; Brevibacterium fuscum, Bacteroides fragilis, Escherichia coli, Paeniclostridium sordellii, [Clostridium] scindens, Stenotrophomonas maltophilia, Clostridium sardiniense, unidentified microorganism [Kinoshita 1988, MacDonald 1975, MacDonald 1973, Tanaka 1996, Yoshimoto 1991, Bennett 2003, Pedrini 2006, Lou 2014, Zhang 2019, Ji 2021]
- NAD+ (NAD+-dependent); Escherichia coli, Pseudomonas sp., Acinetobacter calcoaceticus, Bacteroides fragilis, Stenotrophomonas maltophilia [Eggert 2014]
- NAD+ (highly NAD+ dependent); Pseudomonas sp. [Ueda 2004]
- NAD+ (nearly no activity with); Eubacterium sp. [Baron 1991]
- NAD+ (one enzyme form specific for NAD+, other form specific for NADP+); Bacteroides fragilis [Hylemon 1975]
- NAD+ (recombinant enzyme from E. coli); Paeniclostridium sordellii [Coleman 1994]
- NAD+ (the enzyme sequence contains an N-terminal Gly-X-X-X-Gly-X-Gly cofactor-binding motif); Comamonas testosteroni [Ji 2014]
- NAD+ (wild type and mutants); Escherichia coli [Tanabe 1998]
- NADH; Bacteroides fragilis, Stenotrophomonas maltophilia, Clostridium sardiniense [Bennett 2003, Pedrini 2006, Zhu 2006, Lou 2017]
- NADH B-stereospecific; Escherichia coli [Ottolina 1989]
- NADP+; Bacteroides fragilis, Eubacterium sp., Paeniclostridium sordellii, Clostridium sardiniense, unidentified microorganism [MacDonald 1975, Baron 1991, Coleman 1994, Yang 2020, Ji 2021]
- NADP+ (cofactor binding site structure and active state structure of the NADP+ bound to the enzyme and enzyme mutants, overview. Residue Arg38 can form the stable cation-Pi interaction with the adenine ring of NADP+, and the cation-Pi interaction and hydrogen bonds between Arg38 and NADP+ have a significant anchor effect on the cofactor binding to CA 7alpha-HSDH. Residues Arg16, Arg38 and Arg194 mediate the cofactor specificity and recognition in right orientation); Clostridium sardiniense [Eggert 2014]
- NADP+ (dependent on); Clostridium sardiniense [Huang 2019]
- NADP+ (one enzyme form specific for NADP+, other form specific for NAD+); Bacteroides fragilis [Hylemon 1975]
- NADPH; Clostridium sardiniense [Eggert 2014, Lou 2017]
- thio-NAD+ (utilized with the same activity as NAD+); Pseudomonas sp. [Ueda 2004]

Metals and ions:
- CaCl2 (activation); Escherichia coli [Prabha 1989]
- K+ (activates by 105.7% at 500 mM); Clostridium sardiniense [Lou 2014]
- KCl (activation); Escherichia coli [Prabha 1989]
- Mg2+ (activates by 61.4% at 50 mM); Clostridium sardiniense [Lou 2014]
- Mg2+ (activation); Bacteroides fragilis [Hylemon 1975]
- Mg2+ (magnesium ion significantly enhances activity and thermostability of the enzyme. The enzymatic activity increases 40fold in the presence of 50 mM Mg2+, and T0.5 increases by approximately 6°C); unidentified microorganism [Ji 2021]
- MnCl2 (activation); Escherichia coli, Bacteroides fragilis [Prabha 1989, Hylemon 1975]
- Na+ (activates by 64.7% at 200 mM); Clostridium sardiniense [Lou 2014]
- NaCl (activation); Escherichia coli [Prabha 1989]

Activators (+):
- activity is not induced by cholic acid, it is regulated in a growth phase-dependent manner; Bacteroides fragilis, Escherichia coli HB101 [Fukiya 2009]
- activity is not induced by cholic acid, it is regulated in a growth phase-dependent manner. No NADP-dependent activity at either growth phase; Bacteroides intestinalis [Fukiya 2009]
- 2-mercaptoethanol (activation); Escherichia coli [Prabha 1989]
- dithiothreitol (activation); Escherichia coli [Prabha 1989]
- NAD+; Bacteroides fragilis, Bacteroides intestinalis, Escherichia coli HB101, Acinetobacter lwoffii [Fukiya 2009, Giovannini 2008]

Inhibitors (-):
- 2-mercaptoethanol; Bacteroides fragilis [Hylemon 1975]
- ascorbic acid; Escherichia coli [Prabha 1989]
- BaCl2; Escherichia coli [Prabha 1989]
- chenodeoxycholate (substrate inhibition at concentration above 1 mM); Escherichia coli [MacDonald 1973]
- CoCl2; Escherichia coli [Prabha 1989]
- CoCl2 (nearly complete inhibition); Escherichia coli [Yoshimoto 1991]
- CuCl2; Escherichia coli [Prabha 1989]
- CuCl2 (nearly complete inhibition); Escherichia coli [Yoshimoto 1991]
- diethyl dicarbonate (complete); Escherichia coli [Yoshimoto 1991]
- EDTA; Escherichia coli, Bacteroides fragilis [Prabha 1989, Hylemon 1975]
- FeCl2; Escherichia coli [Yoshimoto 1991]
- FeCl3; Escherichia coli [Prabha 1989]
- FeCl3 (nearly complete inhibition); Escherichia coli [Yoshimoto 1991]
- glycochenodeoxycholate (substrate inhibition at concentration above 1 mM); Escherichia coli [MacDonald 1973]
- HgCl2; Escherichia coli [Prabha 1989, Yoshimoto 1991]
- HgCl2 (complete inhibition at 7.5 mM); Bacteroides fragilis [Bennett 2003]
- iodoacetic acid (70% remaining activity at concentration 1 mM); Escherichia coli [Yoshimoto 1991]
- MgCl2; Escherichia coli [Prabha 1989]
- N-bromosuccinimide (complete); Escherichia coli [Yoshimoto 1991]
- NH4Cl; Escherichia coli [Prabha 1989]
- NiSO4; Escherichia coli [Yoshimoto 1991]
- o-phenanthroline (70% remaining acitvity at concentration 1 mM); Escherichia coli [Yoshimoto 1991]
- p-chloromercuribenzoate (80% remaining activity at concentration 0.3 mM); Escherichia coli [Yoshimoto 1991]
- p-hydroxymercuribenzoate (complete inhibition at 0.0075 mM); Bacteroides fragilis [Bennett 2003]
- potassium oxalate; Escherichia coli [Prabha 1989]
- Sodium citrate; Escherichia coli [Prabha 1989]
- sodium lauryl sulfate; Escherichia coli [Prabha 1989]
- Sodium perchlorate; Escherichia coli [Prabha 1989]
- Sodium periodate; Escherichia coli [Prabha 1989]
- Sodium persulfate; Escherichia coli [Prabha 1989]
- taurochenodeoxycholate (substrate inhibition at concentration above 1 mM); Escherichia coli [MacDonald 1973]
- Triton X-100; Escherichia coli [Prabha 1989]
- Tween; Escherichia coli [Prabha 1989]
- ZnCl2; Escherichia coli [Prabha 1989, Yoshimoto 1991]

KM:
- 0.0065 mM for chenodeoxycholic acid; Clostridium sardiniense [MacDonald 1981]
- 0.024 mM for chenodeoxycholic acid (pH 8.5, 37°C); Bacteroides fragilis [Bennett 2003]
- 0.06 mM for chenodeoxycholic acid; Escherichia coli [MacDonald 1973]
- 0.0601 mM for chenodeoxycholic acid (mutant enzyme Q255L/C260S, at pH 8.0 and 25°C); Clostridium sardiniense [Huang 2019]
- 0.0661 mM for chenodeoxycholic acid (wild type enzyme, at pH 8.0 and 25°C); Clostridium sardiniense [Huang 2019]
- 0.085 mM for glycochenodeoxycholic acid; Escherichia coli [MacDonald 1973]
- 0.09 mM for cholic acid; Clostridium sardiniense [MacDonald 1981]
- 0.1 mM for 3alpha,7alpha-dihydroxy-5beta-cholanoic acid; Bacteroides fragilis [MacDonald 1975]
- 0.1 mM for 3alpha,7alpha-Dihydroxy-5beta-cholanoyl glycine; Bacteroides fragilis [MacDonald 1975]
- 0.1 mM for 3alpha,7alpha-dihydroxy-5beta-cholanoyl taurine; Bacteroides fragilis [MacDonald 1975]
- 0.1094 mM for NADP+ (mutant enzyme Q255L/C260S, at pH 8.0 and 25°C); Clostridium sardiniense [Huang 2019]
- 0.15 mM for NAD+ (pH 7.5, 22°C); Stenotrophomonas maltophilia [Pedrini 2006]
- 0.159 mM for NAD+ (mutant K163R); Escherichia coli [Tanabe 1998]
- 0.177 mM for cholic acid (pH 8.5, 37°C); Bacteroides fragilis [Bennett 2003]
- 0.19 mM for taurochenodeoxycholic acid; Escherichia coli [Yoshimoto 1991]
- 0.212 mM for NAD+ (with cholic acid as substrate, pH 8.5, 37°C); Bacteroides fragilis [Bennett 2003]
- 0.22 mM for cholic acid; Brevibacterium fuscum [Kinoshita 1988]
- 0.223 mM for cholic acid (mutant K163I); Escherichia coli [Tanabe 1998]
- 0.24 mM for taurochenodeoxycholic acid; Escherichia coli [MacDonald 1973]
- 0.25 mM for cholic acid; Pseudomonas sp. [Ueda 2004]
- 0.25 mM for NADH (with dehydrocholic acid); Brevibacterium fuscum [Kinoshita 1988]
- 0.27 mM for NAD+ (with cholic acid); Brevibacterium fuscum [Kinoshita 1988]
- 0.279 mM for NAD+; Escherichia coli [Tanabe 1998]
- 0.283 mM for cholic acid (mutant S146H); Escherichia coli [Tanabe 1998]
- 0.302 mM for NAD+ (mutant S146A); Escherichia coli [Tanabe 1998]
- 0.3116 mM for NADP+ (wild type enzyme, at pH 8.0 and 25°C); Clostridium sardiniense [Huang 2019]
- 0.32-0.34 mM for 3alpha,7alpha,12alpha-trihydroxy-5beta-cholanoic acid; Bacteroides fragilis [MacDonald 1975]
- 0.32-0.34 mM for 3alpha,7alpha,12alpha-trihydroxy-5beta-cholanoyl glycine; Bacteroides fragilis [MacDonald 1975]
- 0.32-0.34 mM for 3alpha,7alpha,12alpha-trihydroxycholanoyl taurine; Bacteroides fragilis [MacDonald 1975]
- 0.329 mM for NAD+ (mutant K163I); Escherichia coli [Tanabe 1998]
- 0.34 mM for NADP+ (wild-type enzyme, pH and temperature not specified in the publication); Clostridium sardiniense [Eggert 2014]
- 0.361 mM for cholic acid; Escherichia coli [Tanabe 1998]
- 0.364 mM for NAD+ (mutant S146H); Escherichia coli [Tanabe 1998]
- 0.38 mM for 12-oxolithocholic acid; Brevibacterium fuscum [Kinoshita 1988]
- 0.386 mM for NAD+ (mutant Y159H); Escherichia coli [Tanabe 1998]
- 0.4 mM for NAD+ (with 12-ketolithocholic acid); Brevibacterium fuscum [Kinoshita 1988]
- 0.407 mM for cholic acid (mutant Y159H); Escherichia coli [Tanabe 1998]
- 0.415 mM for cholic acid (mutant S146A); Escherichia coli [Tanabe 1998]
- 0.42 mM for NADP+; Clostridium sardiniense [MacDonald 1981]
- 0.43 mM for chenodeoxycholic acid; Escherichia coli [Yoshimoto 1991]
- 0.45 mM for NAD+ (with chenodeoxycholic acid); Bacteroides fragilis [MacDonald 1975]
- 0.612 mM for cholic acid (mutant K163R); Escherichia coli [Tanabe 1998]
- 0.69 mM for NADP+ (wild type enzyme, pH and temperature not specified in the publication); Clostridium sardiniense [Lou 2017]
- 0.7 mM for Dehydrocholic acid; Brevibacterium fuscum [Kinoshita 1988]
- 0.709 mM for NAD+ (with chenodeoxycholic acid as substrate, pH 8.5, 37°C); Bacteroides fragilis [Bennett 2003]
- 0.72 mM for NADP+ (mutant R194G, pH and temperature not specified in the publication); Clostridium sardiniense [Eggert 2014]
- 0.8 mM for cholic acid; Escherichia coli [MacDonald 1973]
- 0.96 mM for NADP+ (mutant enzyme R16A/R194A, pH and temperature not specified in the publication); Clostridium sardiniense [Lou 2017]
- 0.99 mM for 7,12-Diketolithocholic acid; Brevibacterium fuscum [Kinoshita 1988]
- 1 mM for cholic acid (pH 7.5, 22°C); Stenotrophomonas maltophilia [Pedrini 2006]
- 1 mM for glycocholic acid; Escherichia coli [MacDonald 1973]
- 1 mM for taurocholic acid; Escherichia coli [MacDonald 1973]
- 1.2 mM for cholic acid; Escherichia coli [Yoshimoto 1991]
- 1.25 mM for glycocholic acid; Escherichia coli [Yoshimoto 1991]
- 1.3 mM for NADH (with 7,12-diketolithocholic acid); Brevibacterium fuscum [Kinoshita 1988]
- 1.77 mM for NADP+ (mutant R16G, pH and temperature not specified in the publication); Clostridium sardiniense [Eggert 2014]
- 12.33 mM for NADP+ (mutant enzyme T15A, pH and temperature not specified in the publication); Clostridium sardiniense [Lou 2017]
- 2 mM for taurocholic acid; Escherichia coli [Yoshimoto 1991]
- 2.95 mM for NADP+ (mutant enzyme T15A/R16A/R194A, pH and temperature not specified in the publication); Clostridium sardiniense [Lou 2017]
- 4.25 mM for NADP+ (mutant enzyme R16A, pH and temperature not specified in the publication); Clostridium sardiniense [Lou 2017]
- 4.71 mM for NADP+ (mutant enzyme R194A, pH and temperature not specified in the publication); Clostridium sardiniense [Lou 2017]

References:
[Prabha 1990] Prabha, V.; Gupta, M.; Seiffge, D.; Gupta, K.G. Purification of 7alpha-hydroxysteroid dehydrogenase from Escherichia coli strain 080 (1990), Can. J. Microbiol., 36, 131-135.
[Prabha 1989] Prabha, V.; Gupta, M.; Gupta, K.G. Kinetic properties of 7alpha-hydroxysteroid dehydrogenase from Escherichia coli 080 (1989), Can. J. Microbiol., 35, 1076-1080.
[Ottolina 1989] Ottolina, G.; Riva, S.; Carrea, G.; Danieli, B.; Buckmann, A.F. Enzymatic synthesis of [4R-2H]NAD (P)H and [4S-2H]NAD(P)H and determination of the stereospecificity of 7alpha- and 12alpha hydroxysteroid dehydrogenase (1989), Biochim. Biophys. Acta, 998, 173-178.
[Kinoshita 1988] Kinoshita, S.; Kadota, K.; Inoue, T.; Sawada, H.; Taguchi, H. Purification and properties of three kinds of alpha-hydroxysteroid dehydrogenase from Brevibacterium fuscum DC33 (1988), J. Ferment. Technol., 66, 145-152.
[MacDonald 1981] MacDonald, I.A.; Roach, P.D. Bile induction of 7alpha- and 7beta-hydroxysteroid dehydrogenases in Clostridium absonum (1981), Biochim. Biophys. Acta, 665, 262-269.
[Haslewood 1976] Haslewood, E.S.; Haslewood, G.A.D. The specificity of a 7alpha-hydroxy steroid dehydrogenase from Escherichia coli (1976), Biochem. J., 157, 207-210.
[Hylemon 1975] Hylemon, P.B.; Sherrod, J.A. Multiple forms of 7-alpha-hydroxysteroid dehydrogenase in selected strains of Bacteroides fragilis (1975), J. Bacteriol., 122, 418-424.
[MacDonald 1975] MacDonald, I.A.; Williams, C.N.; Mahony, D.E.; Christie, W.M. NAD- and NADP-dependent 7alpha-hydroxysteroid dehydrogenases from bacteroides fragilis (1975), Biochim. Biophys. Acta, 384, 12-24.
[MacDonald 1973] MacDonald, I.A.; Williams, C.N.; Mahony, D.E. 7alpha-hydroxysteroid dehydrogenase from Escherichia coli B: preliminary studies (1973), Biochim. Biophys. Acta, 309, 243-253.
[Tanaka 1996] Tanaka, N.; Nonaka, T.; Tanabe, T.; Yoshimoto, T.; Tsuru, D.; Mitsui, Y. Crystal structures of the binary and ternary complexes of 7alpha-hydroxysteroid dehydrogenase from Escherichia coli (1996), Biochemistry, 35, 7715-7730.
[Baron 1991] Baron, S.F.; Franklund, C.V.; Hylemon, P.B. Cloning, sequencing, and expression of the gene coding for bile acid 7alpha-hydroxysteroid dehydrogenase from Eubacterium sp. strain VPI 12708 (1991), J. Bacteriol., 173, 4558-4569.
[Tanabe 1998] Tanabe, T.; Tanaka, N.; Uchikawa, K.; Kabashima, T.; Ito, K.; Nonaka, T.; Mitsui, Y.; Tsuru, M.; Yoshimoto, T. Roles of the Ser146, Tyr159, and Lys163 residues in the catalytic action of 7alpha-hydroxysteroid dehydrogenase from Escherichia coli (1998), J. Biochem., 124, 634-641.
[Coleman 1994] Coleman, J.P.; Hudson, L.L.; Adams, M.J. Characterization and regulation of the NADP-linked 7alpha-hydroxysteroid dehydrogenase gene from Clostridium sordellii (1994), J. Bacteriol., 176, 4865-4874.
[Yoshimoto 1991] Yoshimoto, T.; Higashi, H.; Kanatani, A.; Lin, X.S.; Nagai, H.; Oyama, H.; Kurazono, K.; Tsuru, D. Cloning and sequencing of the 7alpha-hydroxysteroid dehydrogenase gene from Escherichia coli HB101 and characterization of the expressed enzyme (1991), J. Bacteriol., 173, 2173-2179.
[Bennett 2003] Bennett, M.J.; McKnight, S.L.; Coleman, J.P. Cloning and characterization of the NAD-dependent 7alpha-Hydroxysteroid dehydrogenase from Bacteroides fragilis (2003), Curr. Microbiol., 47, 475-484.
[Ueda 2004] Ueda, S.; Oda, M.; Imamura, S.; Ohnishi, M. Molecular and enzymatic properties of 7alpha-hydroxysteroid dehydrogenase from Pseudomonas sp. B-0831 (2004), J. Biol. Macromol., 4, 33-38.
[Pedrini 2006] Pedrini, P.; Andreotti, E.; Guerrini, A.; Dean, M.; Fantin, G.; Giovannini, P.P. Xanthomonas maltophilia CBS 897.97 as a source of new 7beta- and 7alpha-hydroxysteroid dehydrogenases and cholylglycine hydrolase: improved biotransformations of bile acids (2006), Steroids, 71, 189-198.
[Zhu 2006] Zhu, D.; Stearns, J.E.; Ramirez, M.; Hua, L. Enzymatic enantioselective reduction of alpha-ketoesters by a thermostable 7alpha-hydroxysteroid dehydrogenase from Bacteroides fragilis (2006), Tetrahedron, 62, 4535-4539.
[Fukiya 2009] Fukiya, S.; Arata, M.; Kawashima, H.; Yoshida, D.; Kaneko, M.; Minamida, K.; Watanabe, J.; Ogura, Y.; Uchida, K.; Itoh, K.; Wada, M.; Ito, S.; Yokota, A. Conversion of cholic acid and chenodeoxycholic acid into their 7-oxo derivatives by Bacteroides intestinalis AM-1 isolated from human feces (2009), FEMS Microbiol. Lett., 293, 263-270.
[Giovannini 2008] Giovannini, P.P.; Grandini, A.; Perrone, D.; Pedrini, P.; Fantin, G.; Fogagnolo, M. 7alpha- and 12alpha-Hydroxysteroid dehydrogenases from Acinetobacter calcoaceticus lwoffii: a new integrated chemo-enzymatic route to ursodeoxycholic acid (2008), Steroids, 73, 1385-1390.
[Eggert 2014] Eggert, T.; Bakonyi, D.; Hummel, W. Enzymatic routes for the synthesis of ursodeoxycholic acid (2014), J. Biotechnol., 191, 11-21.
[Ji 2014] Ji, W.; Chen, Y.; Zhang, H.; Zhang, X.; Li, Z.; Yu, Y. Cloning, expression and characterization of a putative 7alpha-hydroxysteroid dehydrogenase in Comamonas testosteroni (2014), Microbiol. Res., 169, 148-154.
[Lou 2014] Lou, D.; Wang, B.; Tan, J.; Zhu, L. Carboxyl-terminal and Arg38 are essential for activity of the 7alpha-hydroxysteroid dehydrogenase from Clostridium absonum (2014), Protein Pept. Lett., 21, 894-900.
[Yang 2020] Yang, Q.; Li, L.; Wang, B.; Zhu, L.; Tan, J. Modifying the microenvironment of epoxy resin to improve the activity of immobilized 7alpha-hydroxysteroid dehydrogenases (2020), Appl. Biochem. Biotechnol., 193, 925-939 .
[Huang 2019] Huang, B.; Zhao, Q.; Zhou, J.H.; Xu, G. Enhanced activity and substrate tolerance of 7alpha-hydroxysteroid dehydrogenase by directed evolution for 7-ketolithocholic acid production (2019), Appl. Microbiol. Biotechnol., 103, 2665-2674 .
[Zhang 2019] Zhang, X.; Fan, D.; Hua, X.; Zhang, T. Large-scale production of ursodeoxycholic acid from chenodeoxycholic acid by engineering 7alpha- and 7beta-hydroxysteroid dehydrogenase (2019), Bioprocess Biosyst. Eng., 42, 1537-1545 .
[Lou 2017] Lou, D.; Wang, Y.; Tan, J.; Zhu, L.; Ji, S.; Wang, B. Functional contribution of coenzyme specificity-determining sites of 7alpha-hydroxysteroid dehydrogenase from Clostridium absonum (2017), Comput. Biol. Chem., 70, 89-95 .
[Ji 2021] Ji, S.; Pan, Y.; Zhu, L.; Tan, J.; Tang, S.; Yang, Q.; Zhang, Z.; Lou, D.; Wang, B. A novel 7alpha-hydroxysteroid dehydrogenase Magnesium ion significantly enhances its activity and thermostability (2021), Int. J. Biol. Macromol., 177, 111-118 .